Reduction, Vitellogenin accumulation into oocytes and oocyte growth/development leads to Growth, reduction
Key event relationship 3396, AOP-Wiki
Upstream event: Reduction, Vitellogenin accumulation into oocytes and oocyte growth/development
Downstream event: Growth, reduction

Part of:
- Aromatase inhibition leads to reproductive toxicity (including growth and developmental toxicity) in adult female zebrafish (AOP 549)